cyproconazole
Rattus norvegicus, Comparative Toxicogenomics Database, MeSH C093628

Cyproconazole results in increased expression of mRNA:
- Abcc3, Acly, Apex1, Atp8b1, Cyp2b2, CYP2C37, Diablo, Ephx1, Fas, Fasn, Gpx2, Gsta5, Manba, Nploc4, Por, Ppargc1a, Pvr, Stbd1, Ubqln2, Ugt1a1, Ugt2b1, Xrcc1 (PMID 29038839)
- Abcb1a, Abcb1b, Ahr, Aldh1a1, Ces2c, Cyp1a1, Cyp2b1, Cyp2b15, Cyp2c6, Cyp3a23-3a1, Gsr, Gstm1, Gstm2, Mthfr, Nqo1 (PMID 25182419)
- Arg1, Cyp26a1, Dhrs3, Dusp5, Irf6, Lrrc75a, Rflna, Serpinf1 (PMID 22664269)

Cyproconazole results in increased expression of protein:
- Abcb1a, Abcc3, Cyp1a2, Cyp2c13, Cyp2c55, Cyp3a18, Cyp3a9 (PMID 33150952)

Cyproconazole results in decreased expression of mRNA:
- Egr2, Mafb, Pde11a (PMID 22664269)
- Gad1, Gpx2 (PMID 25182419)
- Cyp11b2 (PMID 28454766)

Cyproconazole results in increased activity of protein:
- Cyp2b1, Cyp3a23-3a1 (PMID 25182419)

Interactions in context:
- [cyproconazole co-treated with epoxiconazole co-treated with prochloraz] results in increased expression of ABCB11 mRNA (PMID 29038839)
- [cyproconazole co-treated with epoxiconazole] results in increased expression of ABCB11 mRNA (PMID 29038839)
- [cyproconazole co-treated with epoxiconazole co-treated with prochloraz] results in increased expression of ABCB1A mRNA (PMID 29038839)
- [cyproconazole co-treated with epoxiconazole] results in increased expression of ABCB1A mRNA (PMID 29038839)
- [cyproconazole co-treated with epoxiconazole co-treated with prochloraz] results in increased expression of ABCC2 mRNA (PMID 29038839)
- [cyproconazole co-treated with epoxiconazole co-treated with prochloraz] results in increased expression of ABCC3 mRNA (PMID 29038839)
- [cyproconazole co-treated with epoxiconazole] results in increased expression of ABCC3 mRNA (PMID 29038839)
- [cyproconazole co-treated with epoxiconazole] results in increased expression of ABL1 mRNA (PMID 29038839)
- [cyproconazole co-treated with epoxiconazole] results in increased expression of ACAT2 mRNA (PMID 29038839)
- [cyproconazole co-treated with epoxiconazole co-treated with prochloraz] results in increased expression of ACO1 mRNA (PMID 29038839)
- [cyproconazole co-treated with epoxiconazole] results in increased expression of ACO1 mRNA (PMID 29038839)
- [cyproconazole co-treated with epoxiconazole co-treated with prochloraz] results in increased expression of ACOT3 mRNA (PMID 29038839)
- [cyproconazole co-treated with epoxiconazole co-treated with prochloraz] results in increased expression of ACOT9 mRNA (PMID 29038839)
- [cyproconazole co-treated with epoxiconazole co-treated with prochloraz] results in increased expression of ALDH1A1 mRNA (PMID 29038839)
- [cyproconazole co-treated with epoxiconazole] results in increased expression of ALDH1A1 mRNA (PMID 29038839)
- [cyproconazole co-treated with epoxiconazole co-treated with prochloraz] results in increased expression of APEX1 mRNA (PMID 29038839)
- [cyproconazole co-treated with epoxiconazole] results in increased expression of APEX1 mRNA (PMID 29038839)
- [cyproconazole co-treated with epoxiconazole] results in increased expression of APOF mRNA (PMID 29038839)
- [cyproconazole co-treated with epoxiconazole co-treated with prochloraz] results in increased expression of ASNS mRNA (PMID 29038839)
- [cyproconazole co-treated with epoxiconazole] results in increased expression of ATF6 mRNA (PMID 29038839)
- [cyproconazole co-treated with epoxiconazole] results in increased expression of ATM mRNA (PMID 29038839)
- [cyproconazole co-treated with epoxiconazole] results in increased expression of ATP8B1 mRNA (PMID 29038839)
- [cyproconazole co-treated with epoxiconazole] results in increased expression of CASP7 mRNA (PMID 29038839)
- [cyproconazole co-treated with epoxiconazole co-treated with prochloraz] results in increased expression of CD36 mRNA (PMID 29038839)
- [cyproconazole co-treated with epoxiconazole co-treated with prochloraz] results in decreased expression of CDKN1A mRNA (PMID 29038839)
- [cyproconazole co-treated with epoxiconazole] results in decreased expression of CDKN1A mRNA (PMID 29038839)
- [cyproconazole co-treated with epoxiconazole co-treated with prochloraz] results in increased expression of CES2C mRNA (PMID 29038839)
- [cyproconazole co-treated with epoxiconazole] results in increased expression of CES2C mRNA (PMID 29038839)
- [cyproconazole co-treated with epoxiconazole] results in increased expression of COMT mRNA (PMID 29038839)
- [cyproconazole co-treated with epoxiconazole co-treated with prochloraz] results in increased expression of CPT2 mRNA (PMID 29038839)
- [cyproconazole co-treated with epoxiconazole] results in increased expression of CTSE mRNA (PMID 29038839)
- [cyproconazole co-treated with epoxiconazole co-treated with prochloraz] results in decreased expression of CYP11B1 mRNA (PMID 28454766)
- [epoxiconazole co-treated with cyproconazole] results in increased activity of CYP1A1 protein (PMID 29038839)
- [epoxiconazole co-treated with cyproconazole] results in increased expression of CYP1A1 mRNA (PMID 29038839)
- [prochloraz co-treated with epoxiconazole co-treated with cyproconazole] results in increased activity of CYP1A1 protein (PMID 29038839)
- [prochloraz co-treated with epoxiconazole co-treated with cyproconazole] results in increased expression of CYP1A1 mRNA (PMID 29038839)
- [cyproconazole co-treated with epoxiconazole] results in increased expression of CYP2B1 mRNA (PMID 29038839)
- [epoxiconazole co-treated with cyproconazole] results in increased activity of CYP2B1 protein (PMID 29038839)
- [prochloraz co-treated with epoxiconazole co-treated with cyproconazole] results in increased activity of CYP2B1 protein (PMID 29038839)
- [prochloraz co-treated with epoxiconazole co-treated with cyproconazole] results in increased expression of CYP2B1 mRNA (PMID 29038839)
- [cyproconazole co-treated with epoxiconazole co-treated with prochloraz] results in increased expression of CYP2B2 mRNA (PMID 29038839)
- [cyproconazole co-treated with epoxiconazole] results in increased expression of CYP2B2 mRNA (PMID 29038839)
- [cyproconazole co-treated with epoxiconazole] results in increased expression of CYP2E1 mRNA (PMID 29038839)
- [cyproconazole co-treated with epoxiconazole co-treated with prochloraz] results in increased expression of CYP3A2 mRNA (PMID 29038839)
- [cyproconazole co-treated with epoxiconazole] results in increased expression of CYP3A2 mRNA (PMID 29038839)
- [cyproconazole co-treated with epoxiconazole] results in increased expression of CYP3A23-3A1 mRNA (PMID 29038839)
- [epoxiconazole co-treated with cyproconazole] results in increased activity of CYP3A23-3A1 protein (PMID 29038839)
- [prochloraz co-treated with cyproconazole co-treated with epoxiconazole] results in increased expression of CYP3A23-3A1 mRNA (PMID 29038839)
- [prochloraz co-treated with epoxiconazole co-treated with cyproconazole] results in increased activity of CYP3A23-3A1 protein (PMID 29038839)
- [cyproconazole co-treated with epoxiconazole] results in increased expression of CYP7A1 mRNA (PMID 29038839)
- [cyproconazole co-treated with epoxiconazole] results in increased expression of DIABLO mRNA (PMID 29038839)
- [cyproconazole co-treated with epoxiconazole co-treated with prochloraz] results in increased expression of EHHADH mRNA (PMID 29038839)
- [cyproconazole co-treated with epoxiconazole co-treated with prochloraz] results in increased expression of EIF2AK3 mRNA (PMID 29038839)
- [cyproconazole co-treated with epoxiconazole co-treated with prochloraz] results in increased expression of EP300 mRNA (PMID 29038839)
- [cyproconazole co-treated with epoxiconazole] results in increased expression of EPHX1 mRNA (PMID 29038839)
- [cyproconazole co-treated with epoxiconazole co-treated with prochloraz] results in increased expression of ERCC1 mRNA (PMID 29038839)
- [cyproconazole co-treated with epoxiconazole co-treated with prochloraz] results in increased expression of FAS mRNA (PMID 29038839)
- [cyproconazole co-treated with epoxiconazole] results in increased expression of GPX2 mRNA (PMID 29038839)
- [cyproconazole co-treated with epoxiconazole co-treated with prochloraz] results in increased expression of GSTA5 mRNA (PMID 29038839)
- [cyproconazole co-treated with epoxiconazole] results in increased expression of GSTA5 mRNA (PMID 29038839)
- [cyproconazole co-treated with epoxiconazole] results in increased expression of HADHA mRNA (PMID 29038839)
- [cyproconazole co-treated with epoxiconazole] results in increased expression of HERPUD1 mRNA (PMID 29038839)
- [cyproconazole co-treated with epoxiconazole co-treated with prochloraz] results in increased expression of HSPB8 mRNA (PMID 29038839)
- [cyproconazole co-treated with epoxiconazole] results in increased expression of HSPB8 mRNA (PMID 29038839)
- [cyproconazole co-treated with epoxiconazole] results in increased expression of ITGAX mRNA (PMID 29038839)
- [cyproconazole co-treated with epoxiconazole] results in increased expression of LSS mRNA (PMID 29038839)
- [cyproconazole co-treated with epoxiconazole co-treated with prochloraz] results in increased expression of MANBA mRNA (PMID 29038839)
- [cyproconazole co-treated with epoxiconazole] results in increased expression of MANBA mRNA (PMID 29038839)
- [cyproconazole co-treated with epoxiconazole co-treated with prochloraz] results in increased expression of MDM2 mRNA (PMID 29038839)
- [cyproconazole co-treated with epoxiconazole] results in increased expression of MDM2 mRNA (PMID 29038839)
- [cyproconazole co-treated with epoxiconazole co-treated with prochloraz] results in increased expression of MLX mRNA (PMID 29038839)
- [cyproconazole co-treated with epoxiconazole co-treated with prochloraz] results in increased expression of MRPS18B mRNA (PMID 29038839)
- [cyproconazole co-treated with epoxiconazole co-treated with prochloraz] results in increased expression of MSMO1 mRNA (PMID 29038839)
- [cyproconazole co-treated with epoxiconazole] results in increased expression of MSMO1 mRNA (PMID 29038839)
- [cyproconazole co-treated with epoxiconazole co-treated with prochloraz] results in increased expression of NPLOC4 mRNA (PMID 29038839)
- [cyproconazole co-treated with epoxiconazole] results in increased expression of NPLOC4 mRNA (PMID 29038839)
- [cyproconazole co-treated with epoxiconazole co-treated with prochloraz] results in increased expression of NQO1 mRNA (PMID 29038839)
- [cyproconazole co-treated with epoxiconazole] results in increased expression of NQO1 mRNA (PMID 29038839)
- [cyproconazole co-treated with epoxiconazole co-treated with prochloraz] results in increased expression of POR mRNA (PMID 29038839)
- [cyproconazole co-treated with epoxiconazole] results in increased expression of POR mRNA (PMID 29038839)
- [cyproconazole co-treated with epoxiconazole co-treated with prochloraz] results in increased expression of PPARGC1A mRNA (PMID 29038839)
- [cyproconazole co-treated with epoxiconazole] results in increased expression of PPARGC1A mRNA (PMID 29038839)
- [cyproconazole co-treated with epoxiconazole co-treated with prochloraz] results in increased expression of STAR mRNA (PMID 28454766)
- [cyproconazole co-treated with epoxiconazole co-treated with prochloraz] results in increased expression of TIMM10B mRNA (PMID 29038839)
- [cyproconazole co-treated with epoxiconazole co-treated with prochloraz] results in increased expression of UBQLN2 mRNA (PMID 29038839)
- [cyproconazole co-treated with epoxiconazole] results in increased expression of UBQLN2 mRNA (PMID 29038839)
- [cyproconazole co-treated with epoxiconazole co-treated with prochloraz] results in increased expression of UGT1A1 mRNA (PMID 29038839)
- [cyproconazole co-treated with epoxiconazole] results in increased expression of UGT1A1 mRNA (PMID 29038839)
- [cyproconazole co-treated with epoxiconazole] results in increased expression of UGT2B1 mRNA (PMID 29038839)
- [cyproconazole co-treated with epoxiconazole] results in increased expression of XRCC1 mRNA (PMID 29038839)
- [cyproconazole co-treated with epoxiconazole co-treated with prochloraz] results in increased expression of XRCC5 mRNA (PMID 29038839)

Effects on cell and tissue processes:
- [cyproconazole co-treated with epoxiconazole co-treated with prochloraz] results in increased cholesterol biosynthetic process, in Serum (PMID 28454766)
- [cyproconazole co-treated with epoxiconazole] results in increased cholesterol biosynthetic process, in Serum (PMID 28454766)
- [cyproconazole co-treated with epoxiconazole co-treated with prochloraz] results in increased D-glutamyltransferase activity, in Liver (PMID 29038839)
- cyproconazole results in increased positive regulation of cell volume, in Hepatocytes (PMID 29038839)
- [epoxiconazole co-treated with cyproconazole] results in increased positive regulation of cell volume, in Hepatocytes (PMID 29038839)
- [prochloraz co-treated with epoxiconazole co-treated with cyproconazole] results in increased positive regulation of cell volume, in Hepatocytes (PMID 29038839)
- cyproconazole results in increased vacuole organization, in Liver (PMID 25182419)
- cyproconazole results in increased vacuole organization, in Hepatocytes (PMID 29038839)
